# Transferred to 3.4.22.53
EC 3.4.22.17
Class: Hydrolases > Acting on peptide bonds (peptidases) > Cysteine endopeptidases

[Comment]
- Transferred entry: calpain. Now EC 3.4.22.53, calpain-2

[History]
- EC 3.4.22.17 created 1981 [EC 3.4.24.5 created 1978, part incorporated 1989], deleted 2003
